Curated chemical-gene interactions, Comparative Toxicogenomics Database
Organism: Mus musculus

The compound results in increased expression of mRNA:
- Adra2a, Drd2, Th (PMID 22489711)
- Adipoq (PMID 12927809)

The compound affects the expression of mRNA:
- Cnr1, Th (PMID 22017514)

The compound results in increased secretion of protein:
- Adipoq (PMID 12927809)

The compound results in decreased activity of protein:
- Glul (PMID 10323596)

Effects on cell and tissue processes:
- the compound affects behavior, in Brain (PMID 22489711)
- [aristolochic acid I affects carbohydrate metabolic process] which affects the abundance of the compound, in Serum (PMID 39098565)
- the compound results in decreased excitatory postsynaptic potential, in Hippocampus (PMID 12972176)
- the compound results in decreased monoatomic ion transport, in Hippocampus, Dendrites, Synapses (PMID 12972176)

Compound: Topiramate (MeSH D000077236)
